One subsystem of iECUMN_1333, a genome-scale metabolic model of Escherichia coli UMN026: 15 reactions and 10 genes.

1. Murein polymerizing transglycosylase
   2 Undecaprenyl-diphospho-N-acetylmuramoyl-(N-acetylglucosamine)-L-ala-D-glu-meso-2,6-diaminopimeloyl-D-ala-D-ala [cytosol] -> 2 H+ [cytosol] + Two linked disacharide pentapeptide murein units (uncrosslinked, middle of chain) [periplasm] + 2 Undecaprenyl diphosphate [cytosol]
   Genes: (mrcA [ECUMN_3854] and mviN [ECUMN_1243]) or (mrcB [ECUMN_0146] and mviN [ECUMN_1243]) or (mviN [ECUMN_1243] and pbpC [ECUMN_2839])

2. Murein crosslinking transpeptidase 1A:(A2pm->D-ala) (periplasm)
   Two linked disacharide pentapeptide murein units (uncrosslinked, middle of chain) -> D-Alanine + Two disacharide linked murein units, pentapeptide crosslinked tetrapeptide (A2pm->D-ala) (middle of chain)  (periplasm)
   Genes: ftsI [ECUMN_0084] or mrdA [ECUMN_0729] or mrcB [ECUMN_0146] or mrcA [ECUMN_3854]

3. Murein D,D-carboxypeptidase (murein5px4p) (periplasm), EC 3.4.16.4
   H2O + Two disacharide linked murein units, pentapeptide crosslinked tetrapeptide (A2pm->D-ala) (middle of chain) -> D-Alanine + Two disacharide linked murein units, tetrapeptide corsslinked tetrapeptide (A2pm->D-ala) (middle of chain)  (periplasm)
   Genes: dacA [ECUMN_0725] or dacB [ECUMN_3662] or dacC [ECUMN_1029] or dacD [ECUMN_2356]

4. Murein L,D-carboxypeptidase (murein5px4p) (periplasm), EC 3.4.17.13
   H2O + Two disacharide linked murein units, pentapeptide crosslinked tetrapeptide (A2pm->D-ala) (middle of chain) -> D-Alanyl-D-alanine + Two disacharide linked murein units, tripeptide crosslinked tetrapeptide (A2pm->D-ala) (middle of chain)  (periplasm)

5. Murein crosslinking transpeptidase 1B:(A2pm->A2pm) (periplasm)
   Two linked disacharide pentapeptide murein units (uncrosslinked, middle of chain) -> D-Alanyl-D-alanine + Two disacharide linked murein units, pentapeptide corsslinked tripeptide (A2pm->A2pm) (middle of chain)  (periplasm)
   Genes: mrcB [ECUMN_0146] or mrcA [ECUMN_3854]

6. Murein L,D-carboxypeptidase (murein5px3p) (periplasm), EC 3.4.17.13
   H2O + Two disacharide linked murein units, pentapeptide corsslinked tripeptide (A2pm->A2pm) (middle of chain) -> D-Alanyl-D-alanine + Two disacharide linked murein units, tripeptide crosslinked tripeptide (A2pm->A2pm) (middle of chain)  (periplasm)

7. Murein D,D-carboxypeptidase (murein5p5p) (periplasm), EC 3.4.16.4
   H2O + Two linked disacharide pentapeptide murein units (uncrosslinked, middle of chain) -> D-Alanine + Two linked disacharide pentapeptide and tetrapeptide murein units (uncrosslinked, middle of chain)  (periplasm)
   Genes: dacA [ECUMN_0725] or dacB [ECUMN_3662] or dacC [ECUMN_1029] or dacD [ECUMN_2356]

8. Murein D,D-carboxypeptidase (murein5p4p) (periplasm), EC 3.4.16.4
   H2O + Two linked disacharide pentapeptide and tetrapeptide murein units (uncrosslinked, middle of chain) -> D-Alanine + Two linked disacharide tetrapeptide murein units (uncrosslinked, middle of chain)  (periplasm)
   Genes: dacA [ECUMN_0725] or dacB [ECUMN_3662] or dacC [ECUMN_1029] or dacD [ECUMN_2356]

9. Murein L,D-carboxypeptidase (murein4p4p) (periplasm), EC 3.4.17.13
   H2O + Two linked disacharide tetrapeptide murein units (uncrosslinked, middle of chain) -> D-Alanine + Two linked disacharide tetrapeptide and tripeptide murein units (uncrosslinked, middle of chain)  (periplasm)

10. Murein L,D-carboxypeptidase (murein4p3p) (periplasm), EC 3.4.17.13
   H2O + Two linked disacharide tetrapeptide and tripeptide murein units (uncrosslinked, middle of chain) -> D-Alanine + Two linked disacharide tripeptide murein units (uncrosslinked, middle of chain)  (periplasm)

11. Murein polymerizing transglycosylase 2 (three linked units)
   Two linked disacharide pentapeptide murein units (uncrosslinked, middle of chain) [periplasm] + Undecaprenyl-diphospho-N-acetylmuramoyl-(N-acetylglucosamine)-L-ala-D-glu-meso-2,6-diaminopimeloyl-D-ala-D-ala [cytosol] -> H+ [cytosol] + Three linked disacharide pentapeptide murein units (uncrosslinked, middle of chain) [periplasm] + Undecaprenyl diphosphate [cytosol]
   Genes: (mrcA [ECUMN_3854] and mviN [ECUMN_1243]) or (mrcB [ECUMN_0146] and mviN [ECUMN_1243]) or (mviN [ECUMN_1243] and pbpC [ECUMN_2839])

12. Murein crosslinking transpeptidase 1A:(A2pm->D-ala) (periplasm)
   Three linked disacharide pentapeptide murein units (uncrosslinked, middle of chain) -> 2 D-Alanine + Three disacharide linked murein units (pentapeptide crosslinked tetrapeptide (A2pm->D-ala) tetrapeptide corsslinked tetrapeptide (A2pm->D-ala)) (middle of chain)  (periplasm)
   Genes: ftsI [ECUMN_0084] or mrdA [ECUMN_0729] or mrcA [ECUMN_3854] or mrcB [ECUMN_0146]

13. Murein D,D-carboxypeptidase (murein5px4px4p) (periplasm), EC 3.4.16.4
   H2O + Three disacharide linked murein units (pentapeptide crosslinked tetrapeptide (A2pm->D-ala) tetrapeptide corsslinked tetrapeptide (A2pm->D-ala)) (middle of chain) -> D-Alanine + Three disacharide linked murein units (tetrapeptide crosslinked tetrapeptide (A2pm->D-ala) & tetrapeptide corsslinked tetrapeptide (A2pm->D-ala)) (middle of chain)  (periplasm)
   Genes: dacA [ECUMN_0725] or dacB [ECUMN_3662] or dacC [ECUMN_1029] or dacD [ECUMN_2356]

14. Murein L,D-carboxypeptidase (murein5p5p) (periplasm), EC 3.4.17.13
   H2O + Two linked disacharide pentapeptide murein units (uncrosslinked, middle of chain) -> D-Alanyl-D-alanine + Two linked disacharide pentapeptide and tripeptide murein units (uncrosslinked, middle of chain)  (periplasm)

15. Murein D,D-carboxypeptidase (murein5p3p) (periplasm), EC 3.4.16.4
   H2O + Two linked disacharide pentapeptide and tripeptide murein units (uncrosslinked, middle of chain) -> D-Alanine + Two linked disacharide tetrapeptide and tripeptide murein units (uncrosslinked, middle of chain)  (periplasm)
   Genes: dacA [ECUMN_0725] or dacB [ECUMN_3662] or dacC [ECUMN_1029] or dacD [ECUMN_2356]

Genes: ftsI, mrdA, mrcB, mrcA, dacA, dacB, dacC, dacD, mviN, pbpC

Subsystem: Murein Biosynthesis